Pathway: phosphatidylserine biosynthesis
Organism: Gallus gallus (Chicken)

Class: Phospholipid metabolism

Member: Phosphatidylserine synthase 1, gene PTDSS1, UniProt Q5ZM65, EC 2.7.8.29
  a 1,2-diacyl-sn-glycero-3-phosphoethanolamine + L-serine => a 1,2-diacyl-sn-glycero-3-phospho-L-serine + ethanolamine [RHEA:27606]
  a 1,2-diacyl-sn-glycero-3-phosphocholine + L-serine => a 1,2-diacyl-sn-glycero-3-phospho-L-serine + choline [RHEA:45088]
  Location: Endoplasmic reticulum membrane; Multi-pass membrane protein
Member: Phosphatidylserine synthase 2, gene PTDSS1, UniProt E1BYA3, EC 2.7.8.29
  a 1,2-diacyl-sn-glycero-3-phosphoethanolamine + L-serine => a 1,2-diacyl-sn-glycero-3-phospho-L-serine + ethanolamine [RHEA:27606]
  1-hexadecanoyl-2-(9Z-octadecenoyl)-sn-glycero-3-phosphoethanolamine + L-serine => 1-hexadecanoyl-2-(9Z-octadecenoyl)-sn-glycero-3-phospho-L-serine + ethanolamine [RHEA:41484]
  1-hexadecanoyl-2-(4Z,7Z,10Z,13Z,16Z,19Z-docosahexaenoyl)-sn-glycero-3-phosphoethanolamine + L-serine => 1-hexadecanoyl-2-(4Z,7Z,10Z,13Z,16Z,19Z-docosahexaenoyl)-sn-glycero-3-phosphoserine + ethanolamine [RHEA:41488]
  1-octadecanoyl-2-(5Z,8Z,11Z,14Z)-eicosatetraenoyl-sn-glycero-3-phosphoethanolamine + L-serine => 1-octadecanoyl-2-(5Z,8Z,11Z,14Z)-eicosatetraenoyl-sn-glycero-3-phosphoserine + ethanolamine [RHEA:41500]
  1-octadecanoyl-2-(4Z,7Z,10Z,13Z,16Z,19Z-docosahexaenoyl)-sn-glycero-3-phosphoethanolamine + L-serine => 1-octadecanoyl-2-(4Z,7Z,10Z,13Z,16Z,19Z-docosahexaenoyl)-sn-glycero-3-phosphoserine + ethanolamine [RHEA:41492]
  1-(1Z-octadecenyl)-2-(4Z,7Z,10Z,13Z,16Z,19Z-docosahexaenoyl)-sn-glycero-3-phosphoethanolamine + L-serine => 1-(1Z-octadecenyl)-2-(4Z,7Z,10Z,13Z,16Z,19Z-docosahexaenoyl)-sn-glycero-3-phospho-L-serine + ethanolamine [RHEA:41496]
  1-octadecanoyl-2-(9Z-octadecenoyl)-sn-glycero-3-phosphoethanolamine + L-serine => 1-octadecanoyl-2-(9Z-octadecenoyl)-sn-glycero-3-phospho-L-serine + ethanolamine [RHEA:40795]
  1-(1Z-octadecenyl)-2-(9Z-octadecenoyl)-sn-glycero-3-phosphoethanolamine + L-serine => 1-(1Z-octadecenyl)-2-(9Z-octadecenoyl)-sn-glycero-3-phospho-L-serine + ethanolamine [RHEA:41600]
  1-(1Z-octadecenyl)-2-(5Z,8Z,11Z,14Z- eicosatetraenoyl)-sn-glycero-3-phosphoethanolamine + L-serine => 1-(1Z-octadecenyl)-2-(5Z,8Z,11Z,14Z-eicosatetraenoyl)-sn-glycero-3-phospho-L-serine + ethanolamine [RHEA:41604]
  a 1-O-(1Z-alkenyl)-2-acyl-sn-glycero-3-phosphoethanolamine + L-serine => 1-O-(1Z-alkenyl)-2-acyl-sn-glycero-3-phospho-L-serine + ethanolamine [RHEA:41632]
  Location: Endoplasmic reticulum membrane; Multi-pass membrane protein
